Histone deacetylase inhibition leads to Collagen production, reduced
Key event relationship 1805, AOP-Wiki
Upstream event: Histone deacetylase inhibition
Downstream event: Collagen production, reduced

Part of:
- Histone deacetylase inhibition leads to impeded craniofacial development (AOP 274)

Description:
Post-migratory NCCs form the progenitor population from which collagen-secreting chondrocytes develop. In addition to the effects on NCC migration, specific HDACs may affect chondrogenesis by disturbing genetic inducers of chondrogenic differentiation, such as sox9, after NCC migration.

Biological plausibility:
In zebrafish embryos, TSA mediated HDAC inhibition was found to drastically reduce cartilage formation when applied in a 24-hour window from 28 to 52 hours post fertilization (after NCC migration has occurred) (Ignatius et al., 2013). Furthermore a mutant, deficient in HDAC1, display no observable defects in NCC induction or migration (Ignatius et al., 2008), yet is highly attenuated in collagen secretion and development of craniofacial cartilage structures (Ignatius et al., 2013), indication a function for specific HDACs in chondrogenesis which is separate from NCC migration.

Empirical evidence:
In ex vivo mouse limbs VPA mediated chemical HDAC inhibition was found to reduce sox9 and collagen type II (col2a1) expression, effects which correlated with reduced limb elongation (Paradis and Hales, 2013).
In zebrafish, chemical HDAC inhibition can attenuate craniofacial cartilage formation after NCC migration is complete (Ignatius et al., 2013).

Uncertainties and inconsistencies:
It is very likely that different HADCs serve different functions in the developing organism. Differences in spatiotemporal expression patterns or sensitivities of individual HDACs to specific chemical inhibitors will need extensive experimental work in order to be fully understood.
At present, it is well established that in developing zebrafish, that at least two HDACs (HDAC1 and HDAC4) are involved in chondrogenic development. But whether those are the only ones, and whether they are equally sensitive to the various classes of HDAC inhibitors remains to be elucidated.
Furthermore, it remains to be shown if the functions of genes identified in zebrafish, translates directly to those in humans.

References:
Ignatius, M.S., Moose, H.E., El-Hodiri, H.M., and Henion, P.D. (2008), Dev Biol 313: 568–583.
Ignatius, M.S., Unal Eroglu, A., Malireddy, S., Gallagher, G., Nambiar, R.M., and Henion, P.D. (2013), PLoS One 8: 1–14.
Paradis, F.H., and Hales, B.F. (2013), Toxicol Sci 131: 234–241.